Atf3: innate immunity interactions
Curated in InnateDB. Organism: Mus musculus.

Atf3 physically associates with Ch25h promoter (physical association; Ch25h DNA). chromatin immunoprecipitation assay, bone marrow macrophage, femur, PMID 22473958
Atf3 physically associates with Csf1 promoter (physical association; Csf1 DNA). chromatin immunoprecipitation assay, bone marrow macrophage, femur, PMID 24994901
Atf3 physically associates with Il6 promoter (physical association; Il6 DNA). chromatin immunoprecipitation assay, bone marrow macrophage, femur, PMID 24994901
Atf3 physically associates with the Ifng promoter (physical association; Ifng DNA). chromatin immunoprecipitation assay, macrophage, ascites, PMID 24951825
Atf3 physically associates with the Il1b promoter (physical association; Il1b DNA). chromatin immunoprecipitation assay, macrophage, ascites, PMID 24951825
Atf3 physically associates with the Il6 promoter (physical association; Il6 DNA). chromatin immunoprecipitation assay, macrophage, ascites, PMID 24951825
Atf3 physically associates with the Tnf promoter (physical association; Tnf DNA). chromatin immunoprecipitation assay, macrophage, ascites, PMID 24951825